Lipid metabolism in tumor microenvironment: novel therapeutic targets
Lipid metabolism in tumor microenvironment: novel therapeutic targets. Xingkai Liu, et al. Cancer Cell Int. 2022;22:224. PMC9254539, F2

Pathways of cholesterol synthesis and regulation of carcinogenetic signals. Scheme showing cholesterol synthetic pathways, carcinogenetic signaling regulation in mevalonate pathway, and the cholesterol oxygenated metabolites feedback on cholesterol synthesis and efflux/influx. PI3K/AKT/mTOR and mutant p53 activate the mevalonate pathway via upregulation of SREBP, while Statins and LXR can inhibit cholesterol synthesis. 27HC negatively feedbacks on cholesterol synthesis and efflux/influx but miR-33a decreases cholesterol efflux. MVK mevalonate kinase; MVD mevalonate diphosphate decarboxylase; PMVK phosphomevalonate kinase; FPPS farnesylpyrophosphate synthase; SQS squalene synthase; SQLE squalene epoxidase; LSS lanosterol synthase

Possible Homo sapiens genes, matched automatically to the figure's text: PTEN, HMGCR, MVK, MVD, PMVK, SQLE, LSS
